EC 3.4.23.22: Endothiapepsin (BRENDA)
Reaction: hydrolysis of proteins with specificity similar to that of pepsin A; prefers hydrophobic residues at P1 and P1', but does not cleave Ala14-Leu in the B chain of insulin or Z-Glu-Tyr. Clots milk
Class: Hydrolases > Acting on peptide bonds (peptidases) > Aspartic endopeptidases
Synonyms: Aspartate protease, Aspartic proteinase, EC 3.4.23.10, EC 3.4.23.6, Endothia acid proteinase, Endothia aspartic proteinase, Endothia parasitica acid proteinase, Endothia parasitica aspartic proteinase, Proteinase, Endothia aspartic

Protein:
- Cryphonectria parasitica, Endothia sp. [Subramanian 1977, Williams 1972, Barkholt 1987, Cooper 1987, Brown 1990, Cooper 1992, Bailey 1993, Veerapandian 1990, Sali 1989, Bailey 1994, Valler 1985, Cooper 2000, Coates 2003, Coates 2001, Coates 2002, Stultz 2000, Cooper 2004, Alexov 2004, Coates 2006]
- ATCC 14729; Cryphonectria parasitica [Whitaker 1970]
- i.e. Cryphonectria parasitica; Cryphonectria parasitica [Vidossich 2006]
- EAPA (P11838); Cryphonectria parasitica [Koester 2011, Mondal 2016, Jumde 2018, Hartman 2015, Radeva 2016, Mondal 2015]

Reaction and mechanism:
- hydrolysis of proteins with specificity similar to that of pepsin A; prefers hydrophobic residues at P1 and P1', but does not cleave Ala14-Leu in the B chain of insulin or Z-Glu-Tyr. Clots milk (catalytic mechanism, X-ray, neutron and NMR studies); Cryphonectria parasitica [Coates 2006]
- hydrolysis of proteins with specificity similar to that of pepsin A; prefers hydrophobic residues at P1 and P1', but does not cleave Ala14-Leu in the B chain of insulin or Z-Glu-Tyr. Clots milk (the enzyme contains a catalytic Asp dyad); Cryphonectria parasitica [Vidossich 2006]

Substrates and products:
- clots milk, not: benzyloxycarbonyl-L-Glu-L-Tyr; Cryphonectria parasitica [Whitaker 1970]
- Abz-Thr-Ile-Nle-4-nitro-Phe-Gln-Arg-NH2 + H2O -> Abz-Thr-Ile-Nle + 4-nitro-Phe-Gln-Arg-NH2; Cryphonectria parasitica [Koester 2011, Hartman 2015, Mondal 2015]
- casein + H2O -> ? (splits 29.0% of the peptide bonds); Cryphonectria parasitica [Whitaker 1970]
- FVNQHLCGSHLVEALYLVCGERGFFYTPKA + H2O i.e. oxidized insulin B chain, cleavage site specificity; products: FVN + Gln + HLCGSHL + VEALY + LVCGERGF + FYTPKA; Cryphonectria parasitica [Cooper 2004]
- kappa-casein + H2O reaction contributes to milk-clotting activity, cleavage site specificity for Ser104-Phe105; products: (not stated); Cryphonectria parasitica [Cooper 2004]
- Oxidized B-chain of insulin + H2O -> ? (the Phe24-Phe25 bond is hydrolyzed at a maximal rate followed by hydrolysis of the Tyr16-Leu17 and Gln4-His5 bonds. The Leu11-Val12 and Asn3-Gln4 bonds are hydrolyzed at slower rates. The Leu11-Val12 bond appears to be considerably more resistant to hydrolysis in the peptide 5-16 than in the intact oxidized B-chain. The Leu15-Tyr16 bond is very slowly hydrolyzed in the peptide 5-16, no hydrolysis in the intact oxidized B-chain. Phe25 is slowly hydrolyzed from the peptide 25-30 and the bond involving Gly20-Glu21 is slowly hydrolyzed in peptide 12-24 and/or peptide 17-24); Cryphonectria parasitica [Williams 1972]
- Pepsin + H2O -> ? (splits 8.0% of the peptide bonds); Cryphonectria parasitica [Whitaker 1970]
- Rennin + H2O -> ? (splits 10.2% of the peptide bonds); Cryphonectria parasitica [Whitaker 1970]
- the enzyme prefers protein substrates with hydrophobic amino acid residues at P1 and P1' positions; products: (not stated); Cryphonectria parasitica [Cooper 2004]

Inhibitors (-):
- a structural comparison of 21 inhibitor complexes of endothiapepsin; interaction of aspartic proteinases with naturally occuring inhibitors from actinomycetes and Ascaris lumbricoides; Cryphonectria parasitica [Bailey 1994]
- cysteine; HgCl2; iodoacetamide; NEM; not: sodium tetrathionate; PCMB; TLCK; TPCK; Cryphonectria parasitica [Whitaker 1970]
- molecular mechanism of enzyme inhibition by phosphinate and phosphonate inhibitors, molecular dynamic simulations for investigation of the hydrogen bonding pattern, structure, overview; Cryphonectria parasitica [Vidossich 2006]
- (1S)-2-(1H-indol-3-yl)-1-[5-(2,4,6-trimethylbenzyl)-1,3-thiazol-2-yl]ethanamine; Cryphonectria parasitica [Jumde 2018]
- (2R)-2-amino-N'-[(E)-(4-hydroxynaphthalen-1-yl)methylidene]-2-phenylacetohydrazide; Cryphonectria parasitica [Mondal 2016]
- (2S)-2-amino-2-[4-(trifluoromethyl)phenyl]-N'-[(E)-[3-(trifluoromethyl)phenyl]methylidene]acetohydrazide; Cryphonectria parasitica [Mondal 2015]
- (2S)-2-amino-2-[4-(trifluoromethyl)phenyl]-N'-[(E)-[4-(trifluoromethyl)phenyl]methylidene]acetohydrazide; Cryphonectria parasitica [Mondal 2015]
- (2S)-2-amino-3-(1H-indol-3-yl)-N'-[(E)-(2,4,6-trimethylphenyl)methylidene]propanehydrazide; Cryphonectria parasitica [Mondal 2016, Jumde 2018, Hartman 2015]
- (2S)-2-amino-3-(1H-indol-3-yl)-N'-[(E)-(2-methylphenyl)methylidene]propanehydrazide; Cryphonectria parasitica [Hartman 2015]
- (2S)-2-amino-3-(1H-indol-3-yl)-N'-[(E)-[3-(trifluoromethyl)phenyl]methylidene]propanehydrazide; Cryphonectria parasitica [Hartman 2015]
- (2S)-2-amino-3-(1H-indol-3-yl)-N'-[(E)-[4-(trifluoromethyl)phenyl]methylidene]propanehydrazide; Cryphonectria parasitica [Hartman 2015]
- (2S)-2-amino-3-(1H-indol-3-yl)-N'-[(E)-phenylmethylidene]propanehydrazide; Cryphonectria parasitica [Hartman 2015]
- (2S)-2-amino-N'-[(1E)-2-methylbutylidene]-2-[4-(trifluoromethyl)phenyl]acetohydrazide; Cryphonectria parasitica [Mondal 2015]
- (2S)-2-amino-N'-[(E)-(2,6-dimethylphenyl)methylidene]-3-(1H-indol-3-yl)propanehydrazide; Cryphonectria parasitica [Hartman 2015]
- (2S)-2-amino-N'-[(E)-(2-bromophenyl)methylidene]-3-(1H-indol-3-yl)propanehydrazide; Cryphonectria parasitica [Hartman 2015]
- (2S)-2-amino-N'-[(E)-(2-fluorophenyl)methylidene]-3-(1H-indol-3-yl)propanehydrazide; Cryphonectria parasitica [Hartman 2015]
- (2S)-2-amino-N'-[(E)-(2-hydroxy-3-methylphenyl)methylidene]-2-[4-(trifluoromethyl)phenyl]acetohydrazide; Cryphonectria parasitica [Mondal 2015]
- (2S)-2-amino-N'-[(E)-(2-hydroxy-3-methylphenyl)methylidene]-3-(1H-indol-3-yl)propanehydrazide; Cryphonectria parasitica [Hartman 2015]
- (2S)-2-amino-N'-[(E)-(3-methylphenyl)methylidene]-2-[4-(trifluoromethyl)phenyl]acetohydrazide; Cryphonectria parasitica [Mondal 2015]
- (2S)-2-amino-N'-[(E)-(pyridin-2-yl)methylidene]-2-[4-(trifluoromethyl)phenyl]acetohydrazide; Cryphonectria parasitica [Mondal 2015]
- (2S)-2-amino-N'-[(E)-cyclohexylmethylidene]-2-[4-(trifluoromethyl)phenyl]acetohydrazide; Cryphonectria parasitica [Mondal 2015]
- (S)-2-amino-2-(4-(trifluoromethyl)phenyl)acetohydrazide; Cryphonectria parasitica [Mondal 2015]
- (S)-2-amino-3-(1H-indol-3-yl)propanehydrazide; Cryphonectria parasitica [Hartman 2015]
- (S)-2-amino-N'-(cyclopentylmethylene)-2-(4-(trifluoromethyl)phenyl)acetohydrazide trifluoro acetic acid; Cryphonectria parasitica [Mondal 2015]
- (S)-2-amino-N'-benzylidene-2-(4-(trifluoromethyl)phenyl)acetohydrazide; Cryphonectria parasitica [Mondal 2015]
- 2,6-dimethylbenzaldehyde; Cryphonectria parasitica [Hartman 2015]
- 2-(2,4,6-trimethylphenyl)ethyl L-tryptophanate; Cryphonectria parasitica [Jumde 2018]
- 2-Bromobenzaldehyde; Cryphonectria parasitica [Hartman 2015]
- 2-Fluorobenzaldehyde; Cryphonectria parasitica [Hartman 2015]
- 2-hydroxy-3-methylbenzaldehyde; Cryphonectria parasitica [Hartman 2015]
- 2-Methylbenzaldehyde; Cryphonectria parasitica [Hartman 2015]
- 3-(trifluoromethyl)benzaldehyde; Cryphonectria parasitica [Hartman 2015]
- 4-(trifluoromethyl)benzaldehyde; Cryphonectria parasitica [Hartman 2015]
- 4-(trifluoromethyl)benzene-1-carboximidamide; Cryphonectria parasitica [Mondal 2015]
- benzaldehyde; Cryphonectria parasitica [Hartman 2015]
- BW624; Endothia sp. [Stultz 2000]
- CP-80,794 (transition state analogue inhibitor); Cryphonectria parasitica [Coates 2002]
- D-Novo; Endothia sp. [Stultz 2000]
- H189; Endothia sp. [Stultz 2000]
- H189 (transition state analogue inhibitor); Cryphonectria parasitica [Coates 2002]
- H256; Endothia sp. [Stultz 2000]
- H256 (transition state analogue inhibitor); Cryphonectria parasitica [Coates 2002]
- H261; Endothia sp. [Coates 2001, Stultz 2000]
- L363564 statine-containing renin inhibitor, hydrogen bonding interaction witht the enzyme, e.g. via Asp32 and Asp215, overview; Cryphonectria parasitica [Cooper 2004]
- N',N'''-((1E,1'E)-1,3-phenylenebis(methaneylylidene))bis(2-amino-3-(1H-indol-3-yl)propanehydrazide); Cryphonectria parasitica [Mondal 2016]
- N-[2-(2,4,6-trimethylphenyl)ethyl]-L-tryptophanamide; Cryphonectria parasitica [Jumde 2018]
- Oligopeptide inhibitors (PD125967 and PD125754); Cryphonectria parasitica [Cooper 1992]
- PD-129,541 (transition state analogue inhibitor); Cryphonectria parasitica [Coates 2002]
- PD-130,328 (transition state analogue inhibitor); Cryphonectria parasitica [Coates 2002]
- PD-135,040 (gem-diol inhibitor); Cryphonectria parasitica [Coates 2003]
- pepstatin; Cryphonectria parasitica [Coates 2002]
- pepstatin (complex formation, structure analysis, conformation changes induced by protein-inhibitor association, proton release and uptake, overview); Cryphonectria parasitica [Alexov 2004]
- pepstatin A; Cryphonectria parasitica [Bailey 1993]
- pepstatin A strong inhibition, the inhibitor motif -CH(OH)-CH2- mimicks the tetrahedral intermdiate of the catalytic reaction; Cryphonectria parasitica [Cooper 2004]
- rac-(2R,2'R)-N',N'''-((1E,1'E)-1,3-phenylenebis(methaneylylidene))bis(2-amino-3-phenylpropanehydrazide); Cryphonectria parasitica [Mondal 2016]
- Synthetic human statine-containing renin inhibitor (H-189); Cryphonectria parasitica [Bailey 1993]
- Synthetic polypeptide inhibitor structure; Cryphonectria parasitica [Cooper 1987]
- Synthetic renin inhibitor (CP-69,799); Cryphonectria parasitica [Sali 1989]
- Transition-state isostere inhibitor of renin; Cryphonectria parasitica [Veerapandian 1990]

Ki:
- pepstatin inhibition kinetics and thermodynamics, overview; Cryphonectria parasitica [Alexov 2004]
- 0.000001 mM for H189 (pH 4.5); Cryphonectria parasitica [Coates 2002]
- 0.0000254 mM for N',N'''-((1E,1'E)-1,3-phenylenebis(methaneylylidene))bis(2-amino-3-(1H-indol-3-yl)propanehydrazide) (pH and temperature not specified in the publication); Cryphonectria parasitica [Mondal 2016]
- 0.00006 mM for H256 (pH 4.5); Cryphonectria parasitica [Coates 2002]
- 0.00011 mM for PD-130,328 (pH 4.5); Cryphonectria parasitica [Coates 2002]
- 0.00098 mM for rac-(2R,2'R)-N',N'''-((1E,1'E)-1,3-phenylenebis(methaneylylidene))bis(2-amino-3-phenylpropanehydrazide) (pH and temperature not specified in the publication); Cryphonectria parasitica [Mondal 2016]
- 0.006 mM for (2S)-2-amino-3-(1H-indol-3-yl)-N'-[(E)-(2,4,6-trimethylphenyl)methylidene]propanehydrazide (pH and temperature not specified in the publication); Cryphonectria parasitica [Mondal 2016]
- 0.007 mM for (2R)-2-amino-N'-[(E)-(4-hydroxynaphthalen-1-yl)methylidene]-2-phenylacetohydrazide (pH and temperature not specified in the publication); Cryphonectria parasitica [Mondal 2016]

IC50:
- 0.0000545 mM for N',N'''-((1E,1'E)-1,3-phenylenebis(methaneylylidene))bis(2-amino-3-(1H-indol-3-yl)propanehydrazide) (pH and temperature not specified in the publication); Cryphonectria parasitica [Mondal 2016]
- 0.0021 mM for rac-(2R,2'R)-N',N'''-((1E,1'E)-1,3-phenylenebis(methaneylylidene))bis(2-amino-3-phenylpropanehydrazide) (pH and temperature not specified in the publication); Cryphonectria parasitica [Mondal 2016]
- 0.007 mM for (2S)-2-amino-3-(1H-indol-3-yl)-N'-[(E)-[4-(trifluoromethyl)phenyl]methylidene]propanehydrazide (pH and temperature not specified in the publication); Cryphonectria parasitica [Hartman 2015]
- 0.0128 mM for (2S)-2-amino-3-(1H-indol-3-yl)-N'-[(E)-(2,4,6-trimethylphenyl)methylidene]propanehydrazide (pH and temperature not specified in the publication); Cryphonectria parasitica [Mondal 2016, Hartman 2015]
- 0.0145 mM for (2R)-2-amino-N'-[(E)-(4-hydroxynaphthalen-1-yl)methylidene]-2-phenylacetohydrazide (pH and temperature not specified in the publication); Cryphonectria parasitica [Mondal 2016]
- 0.03 mM for (2S)-2-amino-N'-[(E)-(2,6-dimethylphenyl)methylidene]-3-(1H-indol-3-yl)propanehydrazide (pH and temperature not specified in the publication); Cryphonectria parasitica [Hartman 2015]
- 0.036 mM for (2S)-2-amino-N'-[(E)-(2-hydroxy-3-methylphenyl)methylidene]-3-(1H-indol-3-yl)propanehydrazide (pH and temperature not specified in the publication); Cryphonectria parasitica [Hartman 2015]
- 0.038 mM for (2S)-2-amino-N'-[(E)-(2-fluorophenyl)methylidene]-3-(1H-indol-3-yl)propanehydrazide (pH and temperature not specified in the publication); Cryphonectria parasitica [Hartman 2015]
- 0.049 mM for (2S)-2-amino-3-(1H-indol-3-yl)-N'-[(E)-phenylmethylidene]propanehydrazide (pH and temperature not specified in the publication); Cryphonectria parasitica [Hartman 2015]
- 0.0545 mM for (2S)-2-amino-N'-[(E)-(2-bromophenyl)methylidene]-3-(1H-indol-3-yl)propanehydrazide (pH and temperature not specified in the publication); Cryphonectria parasitica [Hartman 2015]
- 0.059 mM for (2S)-2-amino-3-(1H-indol-3-yl)-N'-[(E)-(2-methylphenyl)methylidene]propanehydrazide (pH and temperature not specified in the publication); Cryphonectria parasitica [Hartman 2015]
- 0.085 mM for (S)-2-amino-N'-(cyclopentylmethylene)-2-(4-(trifluoromethyl)phenyl)acetohydrazide trifluoro acetic acid (pH and temperature not specified in the publication); Cryphonectria parasitica [Mondal 2015]
- 0.21 mM for (S)-2-amino-N'-benzylidene-2-(4-(trifluoromethyl)phenyl)acetohydrazide (pH and temperature not specified in the publication); Cryphonectria parasitica [Mondal 2015]
- 0.244 mM for (2S)-2-amino-3-(1H-indol-3-yl)-N'-[(E)-[3-(trifluoromethyl)phenyl]methylidene]propanehydrazide (pH and temperature not specified in the publication); Cryphonectria parasitica [Hartman 2015]

KM:
- 0.0016 mM for Abz-Thr-Ile-Nle-4-nitro-Phe-Gln-Arg-NH2 (at pH 4.6, temperature not specified in the publication); Cryphonectria parasitica [Hartman 2015]
- 0.0016 mM for Abz-Thr-Ile-Nle-4-nitro-Phe-Gln-Arg-NH2 (in 0.1 M acetate buffer, pH 4.6, containing 0.01% (v/v) Tween 20, temperature not specified in the publication); Cryphonectria parasitica [Koester 2011]

Post-translational modification:
- no carbohydrate; Cryphonectria parasitica [Brown 1990]

Subunits:
- x * 34000; Cryphonectria parasitica [Koester 2011]
- x * 37000, Endothia parasitica, SDS-PAGE; Cryphonectria parasitica [Brown 1990]
- More structure analysis, overview; Cryphonectria parasitica [Cooper 2004]
- x * 33800; Cryphonectria parasitica [Cooper 2004]

Molecular weight:
- a homologue of pepsin A; Cryphonectria parasitica [Barkholt 1987]
- amino acid sequence; Cryphonectria parasitica [Barkholt 1987]
- 33800 x * 33800; Cryphonectria parasitica [Cooper 2004]
- 34000 Da (x * 34000); Cryphonectria parasitica [Koester 2011]
- 34000-37500 Da (Endothia parasitica, gel filtration); Cryphonectria parasitica [Whitaker 1970]
- 37000 Da (x * 37000, Endothia parasitica, SDS-PAGE); Cryphonectria parasitica [Brown 1990]

pH optimum:
- 4.5; Cryphonectria parasitica [Coates 2003]
- 5.5; Cryphonectria parasitica [Coates 2002]

Temperature optimum:
- 30 °C (assay at); Cryphonectria parasitica [Whitaker 1970]

pI:
- about 5.5; Cryphonectria parasitica [Cooper 2004]

pH stability:
- 3.8-4.5 (50°C, maximal stability, 30% loss of activity after 30 min); Cryphonectria parasitica [Whitaker 1970]
- 6.5 (rapid loss of activity above); Cryphonectria parasitica [Whitaker 1970]

Stability:
- Enzyme solution equilibrated against 0.01 M acetate buffer, pH 4.6, and frozen at -25°C to -30°C, may be lyophilized with no loss of activity; Cryphonectria parasitica [Whitaker 1970]

Crystal structure:
- complexed with H261, crystals grow in two different crystal forms with the same monoclinic sopace group, P2(1), unit cell parameters a : 43.0A, b : 75.7A, c : 42.9A; Endothia sp. [Cooper 2000]
- complexes of pepstatin A and a statine-containing human renin inhibitor with endothiapepsin; Cryphonectria parasitica [Bailey 1993]
- crystal structure of enzyme bound to inhibitor Pd130328, inhibitor binding structure and analysis; Cryphonectria parasitica [Vidossich 2006]
- in complex with gem-diol inhibitor PD-135,040, hanging-drop vapour-diffusion method, space group P2(1), unit-cell parameters a : 53.20, b : 73.25, c : 46.00; Cryphonectria parasitica [Coates 2003]
- of inhibition of endothiapepsin by cyclohexyl renin inhibitors; Cryphonectria parasitica [Cooper 1992]
- of the complex between endothiapepsin and an oligopeptide inhibitor; Cryphonectria parasitica [Sali 1989]
- sitting drop vapor diffusion method, using 0.1 M NH4Ac, 0.1 M acetate buffer, pH 4.6, and 26% (w/v) PEG 4000; Cryphonectria parasitica [Koester 2011]
- space group P2(1), in complex with H189 unit cell parameters a : 42.48, b : 75.78, c : 42.99, in complex with CP-80,794 unit cell parameters a : 42.55, b : 74.62, c : 44.43, in complex with CP-129,541 unit cell parameters a : 42.47, b : 74.31, c : 42.81, in complex with PD-130,328 unit cell parameters a : 43.88, b : 75.44, c : 43.23, in complex with H256 unit cell parameters a : 43.88, b : 75.44, c : 43.23; Cryphonectria parasitica [Coates 2002]
- structure studied by neutron crystallography, crystals are monocliic, P2(1), unit cell dimensions a : 43.1 A, b : 75.7 A, c : 42.9 A, endothiapepsin-H261 complex; Endothia sp. [Coates 2001]
- three-dimensional structure of endothiapepsin complexed with a transition-state isostere inhibitor of renin; Cryphonectria parasitica [Veerapandian 1990]
- using ammonium sulfate as precipitant at pH 4.6, X-ray diffraction structure determination and analysis at 2.1 A resolution, multiple isomorphous replacement; Cryphonectria parasitica [Cooper 2004]
- X-ray crystallographic analysis; Cryphonectria parasitica [Cooper 1992, Bailey 1993]

Cloning:
- DNA and amino acid sequence determination and analysis; Cryphonectria parasitica [Cooper 2004]

Application:
- medicine (aspartic proteinases play major roles in amyloid disease and malaria, implicated in tumourigenesis, design of inhibitors to this class of enzymes as potential therapeutic agents); Cryphonectria parasitica [Coates 2002]
- medicine (inhibitor design to discover novel therapeutic agents); Endothia sp. [Stultz 2000]
- nutrition the enzyme can be used as a fungal rennet in cheese production; Cryphonectria parasitica [Cooper 2004]

Names used:
- Aspartic proteinase; Endothia sp. [Coates 2001]

Organism:
- i.e. , the chestnut blight fungus; Cryphonectria parasitica [Cooper 2004]

pH Optimum:
- acidic pH optimum; Cryphonectria parasitica [Cooper 2004]

Ki (mM):
- 0.006 (2S)-2-amino-3-(1H-indol-3-yl)-N'-[(E)-(2,4,6-trimethylphenyl)methylidene]propanehydrazide pH and temperature not specified in the publication; Cryphonectria parasitica [Jumde 2018]
- 0.0061 N-[2-(2,4,6-trimethylphenyl)ethyl]-L-tryptophanamide pH and temperature not specified in the publication; Cryphonectria parasitica [Jumde 2018]
- 0.0135 2-(2,4,6-trimethylphenyl)ethyl L-tryptophanate pH and temperature not specified in the publication; Cryphonectria parasitica [Jumde 2018]
- 0.0912 (1S)-2-(1H-indol-3-yl)-1-[5-(2,4,6-trimethylbenzyl)-1,3-thiazol-2-yl]ethanamine pH and temperature not specified in the publication; Cryphonectria parasitica [Jumde 2018]

IC50 (mM):
- 0.0128 pH and temperature not specified in the publication Cryphonectria parasitica (2S)-2-amino-3-(1H-indol-3-yl)-N'-[(E)-(2,4,6-trimethylphenyl)methylidene]propanehydrazide 0.0129 pH and temperature not specified in the publication Cryphonectria parasitica N-[2-(2,4,6-trimethylphenyl)ethyl]-L-tryptophanamide 0.0287 pH and temperature not specified in the publication Cryphonectria parasitica 2-(2,4,6-trimethylphenyl)ethyl L-tryptophanate 0.1937 pH and temperature not specified in the publication Cryphonectria parasitica (1S)-2-(1H-indol-3-yl)-1-[5-(2,4,6-trimethylbenzyl)-1,3-thiazol-2-yl]ethanamine; Cryphonectria parasitica [Jumde 2018]

References:
[Subramanian 1977] Subramanian, E.; Swan, I.D.A.; Liu, M.; Davies, D.R.; Jenkins, J.A.; Tickle, I.J.; Blundell, T.L. Homology among acid proteases: comparison of crystal structures at 3A resolution of acid proteases from Rhizopus chinensis and Endothia parasitica (1977), Proc. Natl. Acad. Sci. USA, 74, 556-559.
[Whitaker 1970] Whitaker, J.R. Protease of Endothia parasitica (1970), Methods Enzymol., 19, 436-445.
[Williams 1972] Williams, D.C.; Whitaker, J.R.; Caldwell, P.V. Hydrolysis of peptide bonds of the oxidized B-chain of insulin by Endothia parasitica protease (1972), Arch. Biochem. Biophys., 149, 52-61.
[Barkholt 1987] Barkholt, V. Amino acid sequence of endothiapepsin. Complete primary structure of the aspartic protease from Endothia parasitica (1987), Eur. J. Biochem., 167, 327-338.
[Cooper 1987] Cooper, J.; Foundling, S.; Hemmings, A.; Blundell, T.; Jones, D.M.; Hallett, A.; Szelke, M. The structure of a synthetic pepsin inhibitor complexed with endothiapepsin (1987), Eur. J. Biochem., 169, 215-221.
[Brown 1990] Brown, E.D.; Wynne, M.G.; Clarke, A.J.; Yada, R.Y. Purification of two fungal aspartic proteinases using fast protein liquid chromatography (1990), Agric. Biol. Chem., 54, 1563-1565.
[Cooper 1992] Cooper, J.; Quail, W.; Frazao, C.; Foundling, S.I.; Blundell, T.L.; Humblet, C.; Lunney, E.A.; Lowther, W.T.; Dunn, B.M. X-ray crystallographic analysis of inhibition of endothiapepsin by cyclohexyl renin inhibitors (1992), Biochemistry, 31, 8142-8150.
[Bailey 1993] Bailey, D.; Cooper, J.B.; Veerapandian, B.; Blundell, T.L.; Atrash, B.; Jones, D.M.; Szelke, M. X-ray-crystallographic studies of complexes of pepstatin A and a statine-containing human renin inhibitor with endothiapepsin (1993), Biochem. J., 289, 363-371.
[Veerapandian 1990] Veerapandian, B.; Cooper, J.B.; Sali, A.; Blundell, T.L. X-ray analyses of aspartic proteinases. III. Three-dimensional structure of endothiapepsin complexed with a transition-state isostere inhibitor of renin at 1.6 A resolution (1990), J. Mol. Biol., 216, 1017-1029.
[Sali 1989] Sali, A.; Veerapandian, B.; Cooper, J.B.; Foundling, S.I.; Hoover, D.J.; Blundell, T.L. High-resolution X-ray diffraction study of the complex between endothiapepsin and an oligopeptide inhibitor: the analysis of the inhibitor binding and description of the rigid body shift in the enzyme (1989), EMBO J., 8, 2179-2188.
[Bailey 1994] Bailey, D.; Cooper, J.B. A structural comparison of 21 inhibitor complexes of the aspartic proteinase from Endothia parasitica (1994), Protein Sci., 3, 2129-2143.
[Valler 1985] Valler, M.J.; Kay, J.; Aoyagi, T.; Dunn, B.M. The interaction of aspartic proteinases with naturally-occurring inhibitors from actinomycetes and Ascaris lumbricoides (1985), J. Enzyme Inhib., 1, 77-82.
[Cooper 2000] Cooper, J.B.; Myles, D.A. A preliminary neutron Laue diffraction study of the aspartic proteinase endothiapepsin (2000), Acta Crystallogr. Sect. D, 56, 246-248.
[Coates 2003] Coates, L.; Erskine, P.T.; Mall, S.; Williams, P.A.; Gill, R.S.; Wood, S.P.; Cooper, J.B. The structure of endothiapepsin complexed with the gem-diol inhibitor PD-135,040 at 1.37 A (2003), Acta Crystallogr. Sect. D, 59, 978-981.
[Coates 2001] Coates, L.; Erskine, P.T.; Wood, S.P.; Myles, D.A.; Cooper, J.B. A neutron Laue diffraction study of endothiapepsin: implications for the aspartic proteinase mechanism (2001), Biochemistry, 40, 13149-13157.
[Coates 2002] Coates, L.; Erskine, P.T.; Crump, M.P.; Wood, S.P.; Cooper, J.B. Five atomic resolution structures of endothiapepsin inhibitor complexes: implications for the aspartic proteinase mechanism (2002), J. Mol. Biol., 318, 1405-1415.
[Stultz 2000] Stultz, C.M.; Karplus, M. Dynamic ligand design and combinatorial optimization: designing inhibitors to endothiapepsin (2000), Proteins, 40, 258-289.
[Cooper 2004] Cooper, J.B. Endothiapepsin (2004), Handbook of Proteolytic Enzymes (Barrett, J. ; Rawlings, N. D. ; Woessner, J. F. , eds. ), 1, 104-107.
[Vidossich 2006] Vidossich, P.; Carloni, P. Binding of phosphinate and phosphonate inhibitors to aspartic proteases: a first-principles study (2006), J. Phys. Chem. B, 110, 1437-1442.
[Alexov 2004] Alexov, E. Calculating proton uptake/release and binding free energy taking into account ionization and conformation changes induced by protein-inhibitor association: application to plasmepsin, cathepsin D and endothiapepsin-pepstatin complexes (2004), Proteins, 56, 572-584.
[Coates 2006] Coates, L.; Erskine, P.T.; Mall, S.; Gill, R.; Wood, S.P.; Myles, D.A.; Cooper, J.B. X-ray, neutron and NMR studies of the catalytic mechanism of aspartic proteinases (2006), Eur. Biophys. J., 35, 559-566.
[Koester 2011] Koester, H.; Craan, T.; Brass, S.; Herhaus, C.; Zentgraf, M.; Neumann, L.; Heine, A.; Klebe, G. A small nonrule of 3 compatible fragment library provides high hit rate of endothiapepsin crystal structures with various fragment chemotypes (2011), J. Med. Chem., 54, 7784-7796.
[Mondal 2016] Mondal, M.; Radeva, N.; Fanlo-Virgos, H.; Otto, S.; Klebe, G.; Hirsch, A.K. Fragment linking and optimization of inhibitors of the aspartic protease endothiapepsin fragment-based drug design facilitated by dynamic combinatorial chemistry (2016), Angew. Chem. Int. Ed. Engl., 55, 9422-9426 .
[Jumde 2018] Jumde, V.R.; Mondal, M.; Gierse, R.M.; Unver, M.Y.; Magari, F.; van Lier, R.C.W.; Heine, A.; Klebe, G.; Hirsch, A.K.H. Design and synthesis of bioisosteres of acylhydrazones as stable inhibitors of the aspartic protease endothiapepsin (2018), ChemMedChem, 13, 2266-2270 .
[Hartman 2015] Hartman, A.M.; Mondal, M.; Radeva, N.; Klebe, G.; Hirsch, A.K. Structure-based optimization of inhibitors of the aspartic protease endothiapepsin (2015), Int. J. Mol. Sci., 16, 19184-19194 .
[Radeva 2016] Radeva, N.; Krimmer, S.G.; Stieler, M.; Fu, K.; Wang, X.; Ehrmann, F.R.; Metz, A.; Huschmann, F.U.; Weiss, M.S.; Mueller, U.; Schiebel, J.; Heine, A.; Klebe, G. Experimental active-site mapping by fragments hot spots remote from the catalytic center of endothiapepsin (2016), J. Med. Chem., 59, 7561-7575 .
[Mondal 2015] Mondal, M.; Groothuis, D.; Hirsch, A. Fragment growing exploiting dynamic combinatorial chemistry of inhibitors of the aspartic protease endothiapepsin (2015), MedChemComm, 6, 1267-1271 .